Pathway: heme O biosynthesis
Organism: Staphylococcus epidermidis (strain ATCC 12228 / FDA PCI 1200)

Class: Porphyrin-containing compound metabolism

Sub-pathway: heme O from protoheme
Step 1 of 1: Protoheme IX farnesyltransferase, gene ctaB (SE_0815), UniProt Q8CPM1, EC 2.5.1.141
  heme b + (2E,6E)-farnesyl diphosphate + H2O = Fe(II)-heme o + diphosphate [RHEA:28070]
  Location: Cell membrane; Multi-pass membrane protein
  Evidence for the pathway: by sequence model
